A human signalling or metabolic network element (an asterisk marks a variant)

Definition
(NECTIN3,NECL1/2/3,CRTAM) == NECL2 -> (MPP3,PALS2,EPB41L3,EPB41L1) -> (ACTB,ACTG1)

Steps
1. (NECTIN3,NECL1/2/3,CRTAM) ((NECTIN3, (CADM3, CADM1, CADM2), CRTAM)) forms a complex with NECL2 (CADM1).
2. NECL2 activates (MPP3,PALS2,EPB41L3,EPB41L1).
3. (MPP3,PALS2,EPB41L3,EPB41L1) activates (ACTB,ACTG1).

Genes
* NECTIN3; nectin cell adhesion molecule 3 (GeneID 25945)
* CADM3; cell adhesion molecule 3 (GeneID 57863)
* CADM1; cell adhesion molecule 1 (GeneID 23705)
* CADM2; cell adhesion molecule 2 (GeneID 253559)
* CRTAM; cytotoxic and regulatory T cell molecule (GeneID 56253)
* MPP3; MAGUK p55 scaffold protein 3 (GeneID 4356)
* PALS2; protein associated with LIN7 2, MAGUK p55 family member (GeneID 51678)
* EPB41L3; erythrocyte membrane protein band 4.1 like 3 (GeneID 23136)
* EPB41L1; erythrocyte membrane protein band 4.1 like 1 (GeneID 2036)
* ACTB; actin beta (GeneID 60)
* ACTG1; actin gamma 1 (GeneID 71)

This network is NECL2 interactions.
KEGG network element N01954, Homo sapiens
Type: Reference

Network maps
* IgSF CAM signaling (nt06546)

Pathways
* IGSF CAM signaling (hsa04517)

References
* Hermans D et al. Nectins and Nectin-like molecules drive vascular development and barrier function. Angiogenesis 26:349-362 (2023) doi:10.1007/s10456-023-09871-y
* Hermans D et al. Nectin Family Ligands Trigger Immune Effector Functions in Health and Autoimmunity. Biology (Basel) 12:biology12030452 (2023) doi:10.3390/biology12030452
* de Agustin-Duran D et al. Stick around: Cell-Cell Adhesion Molecules during Neocortical Development. Cells 10:cells10010118 (2021) doi:10.3390/cells10010118
* Dong X et al. Crystal structure of the V domain of human Nectin-like molecule-1/Syncam3/Tsll1/Igsf4b, a neural tissue-specific immunoglobulin-like  cell-cell adhesion molecule. J Biol Chem 281:10610-7 (2006) doi:10.1074/jbc.M513459200
